Mitochondrial protection in Lycium barbarum L
Lycium barbarum L.: a potential botanical drug for preventing and treating retinal cell apoptosis. Meng Xiong, et al. Front Pharmacol. 2025;16(NA). PMC11965601, F7

Mechanism of mitochondrial protection in Lycium barbarum L. LBP can effectively mitigate mitochondrial DNA damage, enhance membrane potential, and restore respiratory chain function, thereby improving the energy supply and physiological function of photoreceptor cells. Besides, LBP can inhibit the inflammatory response induced by photodamage and reduce further cellular damage from inflammatory factors. Carotenoids and flavonoids contribute to promoting ATP synthesis and provide adequate energy support for photoreceptor cells. Furthermore, they reduce ROS production within mitochondria, thereby preserving the structural and functional integrity of mitochondria and interrupting the critical pathway of retinal cell apoptosis at the mitochondrial level By Figdraw
